One subsystem of Published model iCR744, a genome-scale metabolic model of an organism that the file does not name: 24 reactions and 21 genes.
The model file names no subsystems; reactions are grouped by the subsystem or pathway that their identifiers have in BiGG, VMH, KEGG or MetaCyc, so a group may be only a fragment of its pathway.

1. Adenosylmethionine decarboxylase, EC 4.1.1.50
   amet + h ⇌ ametam + co2  (cytoplasm)

2. spermidine synthase, EC 2.5.1.16
   ametam + ptrc → 5mta + h + spmd  (cytoplasm)

3. 5'-methylthioadenosine phosphorylase, EC 2.4.2.28
   5mta + pi → 5mdr1p + ade  (cytoplasm)
   Genes: Rfer_3751

4. 5-methylthioribose-1-phosphate isomerase, EC 5.3.1.23
   5mdr1p ⇌ 5mdru1p  (cytoplasm)
   Genes: Rfer_3749

5. 5-Methylthio-5-deoxy-D-ribulose 1-phosphate dehydratase, EC 4.2.1.109
   5mdru1p → dkmpp + h2o  (cytoplasm)
   Genes: Rfer_0980

6. 2,3-diketo-5-methylthio-1-phosphopentane degradation reaction
   dkmpp + 3 h2o → 2kmb + for + 6 h + pi  (cytoplasm)

7. 2-keto-4-methylthiobutyrate transamination, EC 2.6.1.5, 2.6.1.57
   2kmb + glu-L → akg + met-L  (cytoplasm)

8. acetylornithine transaminase, EC 2.6.1.11
   acorn + akg ⇌ acg5sa + glu-L  (cytoplasm)
   Genes: Rfer_2121

9. N-acetyl-g-glutamyl-phosphate reductase, EC 1.2.1.38
   acg5sa + nadp + pi ⇌ acg5p + h + nadph  (cytoplasm)
   Genes: Rfer_3946

10. glutamate 5-kinase, EC 2.7.2.11
   atp + glu-L → adp + glu5p  (cytoplasm)
   Genes: Rfer_1271

11. glutamate-5-semialdehyde dehydrogenase, EC 1.2.1.41
   glu5p + h + nadph → glu5sa + nadp + pi  (cytoplasm)
   Genes: Rfer_0761

12. L-glutamate 5-semialdehyde dehydratase (spontaneous)
   glu5sa ⇌ 1pyr5c + h2o + h  (cytoplasm)

13. 1-pyrroline-5-carboxylate dehydrogenase, EC 1.2.1.88, 1.5.1.12
   1pyr5c + 2 h2o + nad → glu-L + h + nadh  (cytoplasm)
   Genes: Rfer_2811

14. N-acetylglutamate synthase, EC 2.3.1.1
   accoa + glu-L → acglu + coa + h  (cytoplasm)
   Genes: Rfer_2105

15. acetylglutamate kinase, EC 2.7.2.8
   acglu + atp → acg5p + adp  (cytoplasm)
   Genes: Rfer_3524

16. 4-aminobutyrate transaminase, EC 2.6.1.19
   4abut + akg → glu-L + sucsal  (cytoplasm)
   Genes: Rfer_0592

17. succinate-semialdehyde dehydrogenase (NADP), EC 1.2.1.16, 1.2.1.79
   h2o + nadp + sucsal → 2 h + nadph + succ  (cytoplasm)
   Genes: Rfer_0880 or Rfer_0598

18. carbamoyl-phosphate synthase (glutamine-hydrolysing), EC 6.3.5.5
   2 atp + gln-L + h2o + hco3 → 2 adp + cbp + glu-L + 2 h + pi  (cytoplasm)
   Genes: Rfer_2004 and Rfer_2006

19. ornithine carbamoyltransferase, EC 2.1.3.3
   cbp + orn-L ⇌ citr-L + h + pi  (cytoplasm)
   Genes: Rfer_2120

20. argininosuccinate synthase, EC 6.3.4.5
   asp-L + atp + citr-L → amp + argsuc + h + ppi  (cytoplasm)
   Genes: Rfer_2689

21. argininosuccinate lyase, EC 4.3.2.1
   argsuc ⇌ arg-L + fum  (cytoplasm)
   Genes: Rfer_1710

22. arginine decarboxylase, EC 4.1.1.19
   arg-L + h → agm + co2  (cytoplasm)
   Genes: Rfer_2126

23. agmatinase, EC 3.5.3.11
   agm + h2o → ptrc + urea  (cytoplasm)
   Genes: Rfer_0597 or Rfer_0346

24. 5-methylthioribose kinase, EC 2.7.1.100
   5mtr + atp → 5mdr1p + adp + h  (cytoplasm)

Subsystem: Arginine and proline metabolism